PPP6C: innate immunity interactions
Curated in InnateDB. Organism: Homo sapiens.

- RNF2 (RING1B) physically associates with PPP6C (physical association). coimmunoprecipitation, epithelial cell, prostate gland, PMID 24457600